3-(N-acetyl-N-hydroxy)aminopropylphosphonate + 2-oxoglutarate + O2 = (R)-(3-(acetylhydroxyamino)-2-hydroxypropyl)phosphonate + succinate + CO2
Rhea reaction RHEA:78503

Left side:
- 3-(N-acetyl-N-hydroxy)aminopropylphosphonate [FR-900098(1−)]: CHEBI:229209; formula C5H11NO5P, charge -1; SMILES CC(=O)N(O)CCCP(=O)([O-])O
- 2-oxoglutarate [2-oxoglutarate(2−)]: CHEBI:16810; formula C5H4O5, charge -2; SMILES O=C([O-])CCC(=O)C(=O)[O-]
- O2 [dioxygen]: CHEBI:15379; formula O2, charge 0; SMILES O=O
Right side:
- (R)-(3-(acetylhydroxyamino)-2-hydroxypropyl)phosphonate [FR-33289(1−)]: CHEBI:229210; formula C5H11NO6P, charge -1; SMILES CC(=O)N(O)C[C@@H](O)CP(=O)([O-])O
- succinate [succinate(2−)]: CHEBI:30031; formula C4H4O4, charge -2; SMILES O=C([O-])CCC(=O)[O-]
- CO2 [carbon dioxide]: CHEBI:16526; formula CO2, charge 0; SMILES O=C=O
Reaction SMILES (left to right): CC(=O)N(O)CCCP(=O)([O-])O.O=C([O-])CCC(=O)C(=O)[O-].O=O>>CC(=O)N(O)C[C@@H](O)CP(=O)([O-])O.O=C([O-])CCC(=O)[O-].O=C=O
Status: approved, chemically balanced.
Cross-references: MetaCyc RXN-15082
Comment: FR-900098 antibiotic is 3-(N-acetyl-N-hydroxy)aminopropylphosphonate (CHEBI:229209) FR-33289 antibiotic is (R)-(3-(acetylhydroxyamino)-2-hydroxypropyl)phosphonate (CHEBI:229210)

Enzymes curated in Swiss-Prot (1 proteins, 1 organisms):
- Streptomyces rubellomurinus (strain ATCC 31215): frbJ, FR-33289 synthase (Q0ZQ39; physiological direction left-to-right; experimental; PMID:20142041)

Literature: PMID:20142041
